Fur regulon
Bacillus halodurans C-125, RegPrecise 3

Biological process: Iron homeostasis
Effector: Iron ion, (Fe2+)
Regulator family: FUR
Regulator locus tag: BH1527
Regulog: Fur - Bacillales
Regulator type: Transcription factor
Regulation mode: repressor
Size: 30 genes in 11 operons
Method: comparative genomics reconstruction; positions are relative to the first gene's start codon

Regulated operons:
- yfhC. Site: TTTGAAAATGATTATCATT at -91 (score 6.1). Genes: yfhC (BH0303): Putative nitroreductase family protein.
- yclN-yclO-yclP-yclQ. Sites: AATGATAATGCTTATCATT at -71 (score 6.1); ACTGATAATGATTATCACT at -49 (score 6.2). Genes: yclN (BH1025): Iron compound ABC uptake transporter permease protein; yclO (BH1026): Iron compound ABC uptake transporter permease protein; yclP (BH1027): Iron compound ABC uptake transporter ATP-binding protein; yclQ (BH1028): Iron compound ABC uptake transporter substrate-binding protein.
- nikA-nikB-nikC-nikD-nikE. Sites: TTTGAAAATGATTATCATT at -51 (score 6.1); ATTGTTAATTATATTCAGA at -35 (score 4.6). Genes: nikA (BH0567): Nickel ABC transporter, periplasmic nickel-binding protein NikA (TC 3.A.1.5.3); nikB (BH0568): Nickel transport system permease protein NikB (TC 3.A.1.5.3); nikC (BH0569): Nickel transport system permease protein NikC (TC 3.A.1.5.3); nikD (BH0570): Nickel transport ATP-binding protein NikD (TC 3.A.1.5.3); nikE (BH0571): Nickel transport ATP-binding protein NikE (TC 3.A.1.5.3).
- BH0612-nasD-nasE-nasC. Site: ACTAATTATAATAATCAGA at -62 (score 4.1). Genes: BH0612: Nitrate/nitrite transporter; nasD (BH0613): Nitrite reductase [NAD(P)H] large subunit (EC 1.7.1.4); nasE (BH0614): Nitrite reductase [NAD(P)H] small subunit (EC 1.7.1.4); nasC (BH0615): Assimilatory nitrate reductase large subunit (EC:1.7.99.4).
- BH0512. Site: AATGAAAATCATTCTCATT at -52 (score 6.2). Genes: BH0512: Fe(3+) ions import ATP-binding protein.
- futB-futB. Sites: GTTGACAACGATTATCATT at -98 (score 5.3); AACGATTATCATTCTCAAT at -92 (score 5.5). Genes: futB (BH0513): Ferric iron ABC transporter, iron-binding protein; futB (BH0514): Ferric iron ABC transporter, permease protein.
- fur. Sites: ACTAATAATAATTATCTGT at -103 (score 4.7); AATAATAATCATTATTAAT at -79 (score 5.4). Genes: fur (BH1527): Transcriptional regulator for iron transport and metabolism, Fur family.
- fhuB-fhuG-fhuC. Site: AGTGATAATGATTATCAAT at -51 (score 6.5). Genes: fhuB (BH1083): Ferrichrome transport system permease protein FhuB (TC 3.A.1.14.3); fhuG (BH1082): Ferrichrome transport system permease protein FhuG; fhuC (BH1081): Ferrichrome transport ATP-binding protein FhuC (TC 3.A.1.14.3).
- dat-ddc-rhbC-rhbD-iucD-BH2619-rhbF. Sites: GATGATTATCATTATCAAT at -100 (score 5.9); AATGATAATCATTATCACT at -59 (score 6.5). Genes: dat (BH2624): Siderophore biosynthesis diaminobutyrate--2-oxoglutarate aminotransferase (EC 2.6.1.76); ddc (BH2623): Siderophore biosynthesis L-2,4-diaminobutyrate decarboxylase; rhbC (BH2622): Rhizobactin siderophore biosynthesis protein; rhbD (BH2621): Siderophore synthetase small component, acetyltransferase; iucD (BH2620): Possible L-lysine 6-monooxygenase (NADPH); BH2619: Siderophore related permease; rhbF (BH2618): Siderophore synthetase component, ligase.
- yetG. Sites: TTTGATAATGATAATCAAT at -54 (score 6); AATGATAATCAATATCAAA at -48 (score 6). Genes: yetG (BH3883): Putative monooxygenase.
- ywjA. Site: ATTGAGAATGAATATCAAT at -52 (score 6.1). Genes: ywjA (BH3891): Multidrug resistance ABC transporter ATP-binding and permease protein.
